Pathway figure: Structure-activity relationship of 1
Paper: Design and Synthesis of Novel Small-molecule Inhibitors of the Hypoxia Inducible Factor Pathway. Suazette Reid Mooring, et al. J Med Chem. ;54(24):8471-8489. PMC3292864, F8
